Curated chemical-gene interactions, Comparative Toxicogenomics Database (part 18 of 20)
Organism: Mus musculus

- [diisononyl phthalate co-treated with the compound] results in increased negative regulation of fatty acid oxidation, in Liver (PMID 33391822)
- the compound results in increased negative regulation of fertilization, in Ovary (PMID 30649530)
- the compound results in increased negative regulation of flagellated sperm motility, in Spermatozoa (PMID 32619501)
- the compound results in increased negative regulation of germ cell proliferation, in Ovary, Ovarian Follicle (PMID 33754040)
- the compound promotes the reaction [Streptozocin results in increased negative regulation of glucokinase activity], in Liver (PMID 31606821)
- the compound results in increased negative regulation of glutathione biosynthetic process, in Kidney (PMID 36696656)
- the compound results in increased negative regulation of glutathione biosynthetic process, in Liver (PMID 36438553)
- the compound results in increased negative regulation of glycogen metabolic process, in Liver (PMID 34600010)
- the compound results in increased negative regulation of growth hormone secretion, in Blood, Serum (PMID 35550907)
- the compound results in increased negative regulation of high-density lipoprotein particle clearance, in Blood, Plasma (PMID 31706747)
- Thiamine inhibits the reaction [the compound results in increased negative regulation of high-density lipoprotein particle clearance], in Blood, Plasma (PMID 31706747)
- the compound results in increased negative regulation of insulin secretion, in Blood, Serum (PMID 35550907)
- Dibutyl Phthalate promotes the reaction [the compound results in increased negative regulation of insulin secretion involved in cellular response to glucose stimulus], in Pancreas, Insulin-Secreting Cells, Cell Line, Tumor (PMID 33091774)
- the compound results in increased negative regulation of insulin secretion involved in cellular response to glucose stimulus, in Pancreas, Insulin-Secreting Cells, Cell Line, Tumor (PMID 33091774)
- the compound results in decreased negative regulation of lipid metabolic process, in Liver (PMID 34600010)
- [the compound co-treated with Dietary Fats] results in increased negative regulation of low-density lipoprotein particle clearance, in Liver (PMID 34303773)
- the compound promotes the reaction [Streptozocin results in increased negative regulation of low-density lipoprotein particle clearance], in Blood, Serum (PMID 31606821)
- the compound results in increased negative regulation of low-density lipoprotein particle clearance, in Blood, Serum (PMID 37753369)
- the compound results in increased negative regulation of low-density lipoprotein particle clearance, in Blood, Plasma (PMID 31706747)
- Polyphenols inhibits the reaction [the compound results in increased negative regulation of low-density lipoprotein particle clearance], in Blood, Serum (PMID 37753369)
- the compound results in increased negative regulation of luteinizing hormone secretion, in Blood, Serum (PMID 37812459, 37975621)
- the compound results in increased negative regulation of lysosomal protein catabolic process, in Brain, Hippocampus, Neurons, Cell Line (PMID 38488668)
- TFEB protein inhibits the reaction [the compound results in increased negative regulation of lysosomal protein catabolic process], in Brain, Hippocampus, Neurons, Cell Line (PMID 38488668)
- the compound results in increased negative regulation of meiotic cell cycle phase transition, in Ovary, Germ Cells (PMID 35842051)
- [the compound results in increased positive regulation of response to DNA damage stimulus] which results in increased negative regulation of meiotic cell cycle phase transition, in Ovary, Germ Cells (PMID 35842051)
- the compound results in increased negative regulation of mitochondrial membrane potential, in Kidney, Mitochondrial Membranes (PMID 36583613)
- Lycopene inhibits the reaction [the compound results in increased negative regulation of mitochondrial membrane potential], in Kidney, Mitochondrial Membranes (PMID 36583613)
- the compound results in increased negative regulation of multicellular organism growth, in Body Regions (PMID 32619501)
- CEBPB protein promotes the reaction [Melatonin inhibits the reaction [the compound results in increased negative regulation of oocyte development]], in Oocytes (PMID 38008054)
- [the compound results in increased negative regulation of ovarian follicle development] which results in increased negative regulation of oocyte development, in Ovary, Ovarian Follicle, Oocytes (PMID 38008054)
- Melatonin inhibits the reaction [[the compound results in increased negative regulation of ovarian follicle development] which results in increased negative regulation of oocyte development], in Ovary, Ovarian Follicle, Oocytes (PMID 38008054)
- the compound results in increased negative regulation of organ growth, in Seminal Vesicles (PMID 32619501)
- the compound results in increased negative regulation of ovarian follicle development, in Ovarian Follicle (PMID 29385306)
- the compound results in increased negative regulation of ovarian follicle development, in Ovary, Ovarian Follicle (PMID 33234378)
- the compound results in increased negative regulation of ovarian follicle development, in Ovary (PMID 31920986)
- the compound results in increased negative regulation of phospholipid metabolic process, in Liver (PMID 34600010)
- the compound results in increased negative regulation of prolactin secretion, in Blood, Serum (PMID 35550907)
- the compound results in increased negative regulation of steroid biosynthetic process, in Blood, Serum (PMID 34492810)
- Apigenin inhibits the reaction [the compound results in increased negative regulation of superoxide dismutase activity], in Liver, Hepatocytes, Cell Line (PMID 35500696)
- the compound promotes the reaction [OVAL protein results in increased negative regulation of superoxide dismutase activity], in Nasal Mucosa (PMID 32884073)
- the compound results in increased negative regulation of superoxide dismutase activity, in Liver, Hepatocytes, Cell Line (PMID 35500696)
- the compound results in increased negative regulation of T cell extravasation, in Ileum (PMID 36209858)
- the compound results in increased negative regulation of telomere maintenance, in Testis (PMID 36174712)
- the compound results in increased negative regulation of testosterone biosynthetic process, in Leydig Cells, Tumor Cells, Cultured (PMID 35739735)
- [dimethyl phthalate co-treated with diethyl phthalate co-treated with Dibutyl Phthalate co-treated with butylbenzyl phthalate co-treated with the compound] results in increased negative regulation of testosterone biosynthetic process, in Leydig Cells, Tumor Cells, Cultured (PMID 35739735)
- the compound results in increased negative regulation of testosterone secretion, in Testis, Blood, Serum (PMID 38050670)
- the compound results in increased negative regulation of testosterone secretion, in Blood, Serum (PMID 32235866, 37975621)
- [diethyl phthalate co-treated with Dibutyl Phthalate co-treated with the compound co-treated with butylbenzyl phthalate co-treated with diisobutyl phthalate co-treated with diisononyl phthalate] results in increased negative regulation of testosterone secretion, in Blood, Serum (PMID 37839492)
- [diethyl phthalate co-treated with Dibutyl Phthalate co-treated with diisobutyl phthalate co-treated with the compound co-treated with butylbenzyl phthalate co-treated with diisononyl phthalate] results in increased negative regulation of testosterone secretion, in Blood, Serum (PMID 39947446)
- the compound results in increased negative regulation of thyroid hormone generation, in Fetus, Brain (PMID 35354077)
- [the compound results in increased negative regulation of thyroid hormone generation] which results in decreased abundance of Triiodothyronine, in Fetus, Brain (PMID 35354077)
- the compound results in increased negative regulation of triglyceride biosynthetic process, in Testis (PMID 38050670)
- the compound results in decreased neural tube closure, in Neural Tube (PMID 28123099)
- the compound results in increased neuron death, in Cerebral Cortex (PMID 35818324)
- the compound results in increased neuron death, in Hippocampus (PMID 35818324)
- the compound results in decreased nuclear membrane organization, in Spermatogonia (PMID 36087924)
- the compound results in decreased nuclear membrane organization, in Sperm Head (PMID 36087924)
- Lycopene inhibits the reaction [the compound results in decreased nuclear membrane organization], in Spermatogonia (PMID 36087924)
- Lycopene inhibits the reaction [the compound results in decreased nuclear membrane organization], in Sperm Head (PMID 36087924)
- the compound affects nucleotide metabolic process, in Preoptic Area (PMID 37458746)
- the compound results in decreased oligosaccharide biosynthetic process, in Feces (PMID 34600010)
- [diethyl phthalate co-treated with the compound co-treated with Dibutyl Phthalate co-treated with diisononyl phthalate co-treated with diisobutyl phthalate co-treated with butylbenzyl phthalate] results in decreased oocyte development, in Ovarian Follicle (PMID 28013214)
- the compound affects ossification, in Cancellous Bone (PMID 28921615)
- the compound inhibits the reaction [[Dexamethasone co-treated with Ascorbic Acid co-treated with beta-glycerophosphoric acid] results in increased osteoblast differentiation], in Mesenchymal Stem Cells, Cells, Cultured (PMID 28921615)
- 4-methyl-N1-(3-phenylpropyl)benzene-1,2-diamine inhibits the reaction [the compound results in increased ovarian follicle atresia], in Ovary, Ovarian Follicle (PMID 36774801)
- the compound results in increased ovarian follicle atresia, in Ovarian Follicle (PMID 27495896)
- the compound results in increased ovarian follicle atresia, in Ovary (PMID 28286118)
- the compound results in increased ovarian follicle atresia, in Ovary, Ovarian Follicle (PMID 36774801)
- [the compound co-treated with Dietary Fats] affects ovarian follicle development, in Ovary, Ovarian Follicle (PMID 30939196)
- [the compound co-treated with diethyl phthalate co-treated with Dibutyl Phthalate co-treated with butylbenzyl phthalate co-treated with diisononyl phthalate co-treated with diisobutyl phthalate] affects ovarian follicle development, in Ovarian Follicle (PMID 34597818)
- the compound results in decreased ovarian follicle development, in Ovary (PMID 24458533)
- the compound results in decreased ovarian follicle development, in Uterus (PMID 26678702)
- [the compound affects ovulation] which results in decreased ovarian follicle rupture, in Corpus Luteum (PMID 25888850)
- the compound results in decreased ovarian follicle rupture, in Corpus Luteum (PMID 25888850)
- the compound affects ovulation, in Corpus Luteum (PMID 25888850)
- [diethyl phthalate co-treated with the compound co-treated with Dibutyl Phthalate co-treated with diisononyl phthalate co-treated with diisobutyl phthalate co-treated with butylbenzyl phthalate] inhibits the reaction [CGA protein results in increased ovulation], in Ovarian Follicle (PMID 33316053)
- the compound results in decreased ovulation cycle process, in Genitalia, Female (PMID 29471507)
- the compound results in increased pachytene, in Ovary, Cells, Cultured (PMID 28771232)
- the compound results in decreased penetration of cumulus oophorus, in Spermatozoa (PMID 36087924)
- Lycopene inhibits the reaction [the compound results in decreased penetration of cumulus oophorus], in Spermatozoa (PMID 36087924)
- [the compound co-treated with diisononyl phthalate co-treated with diisobutyl phthalate co-treated with Dibutyl Phthalate co-treated with diethyl phthalate co-treated with butylbenzyl phthalate] results in increased peptidyl-tyrosine phosphorylation, in Epididymis, Spermatozoa (PMID 33711355)
- the compound results in decreased P granule assembly, in Ovary, Germ Cells (PMID 33754040)
- the compound results in increased phthalate metabolic process, in Fetus, Brain (PMID 35354077)
- [the compound results in increased phthalate metabolic process] which results in increased abundance of mono(2-ethyl-5-hydroxyhexyl) phthalate, in Fetus, Brain (PMID 35354077)
- [the compound results in increased phthalate metabolic process] which results in increased abundance of mono(2-ethyl-5-oxohexyl)phthalate, in Fetus, Brain (PMID 35354077)
- [the compound results in increased phthalate metabolic process] which results in increased abundance of mono-(2-ethylhexyl)phthalate, in Fetus, Brain (PMID 35354077)
- the compound results in decreased plasma membrane organization, in Muscle, Skeletal, Cells (PMID 35659966)
- the compound results in increased polysaccharide localization, in Liver (PMID 37753369)
- Polyphenols inhibits the reaction [the compound results in increased polysaccharide localization], in Liver (PMID 37753369)
- the compound results in increased positive regulation of amino acid metabolic process, in Liver (PMID 37806616)
- the compound results in decreased positive regulation of androstenedione secretion, in Plasma (PMID 27405655)
- the compound results in decreased positive regulation of antral ovarian follicle growth, in Ovary (PMID 28286118)
- [bisphenol A co-treated with the compound co-treated with Dibutyl Phthalate co-treated with butylbenzyl phthalate co-treated with diethyl phthalate co-treated with di-n-octyl phthalate co-treated with diisodecyl phthalate co-treated with diisononyl phthalate] results in increased positive regulation of apoptotic process, in Liver (PMID 35739755)
- [bisphenol A co-treated with the compound co-treated with diethyl phthalate co-treated with diisononyl phthalate co-treated with di-n-octyl phthalate co-treated with Dibutyl Phthalate co-treated with butylbenzyl phthalate co-treated with diisodecyl phthalate] results in increased positive regulation of apoptotic process, in Testis (PMID 37364641)
- Dibutyl Phthalate promotes the reaction [the compound results in increased positive regulation of apoptotic process], in Pancreas, Insulin-Secreting Cells, Cell Line, Tumor (PMID 33091774)
- the compound affects positive regulation of apoptotic process, in Brain, Cell Line, Tumor (PMID 24646702)
- the compound promotes the reaction [Dibutyl Phthalate results in increased positive regulation of apoptotic process], in Pancreas, Insulin-Secreting Cells, Cell Line, Tumor (PMID 33091774)
- [[the compound results in increased expression of HMOX1 mRNA] which results in increased activity of CASP3 protein] which affects positive regulation of apoptotic process, in Brain, Cell Line, Tumor (PMID 24646702)
- the compound results in increased positive regulation of apoptotic process, in Germ Cells (PMID 28082598)
- the compound results in increased positive regulation of apoptotic process, in Spermatozoa (PMID 32619501)
- the compound results in increased positive regulation of apoptotic process, in Spermatogonia, Leydig Cells, Germ Cells (PMID 37059381)
- the compound results in increased positive regulation of apoptotic process, in Ovary (PMID 33754040, 38008054)
- the compound results in increased positive regulation of apoptotic process, in Kidney (PMID 36583613)
- the compound results in increased positive regulation of apoptotic process, in Heart, Myocytes, Cardiac (PMID 35716406)
- the compound results in increased positive regulation of apoptotic process, in Ovary, Granulosa Cells (PMID 34492810)
- the compound results in increased positive regulation of apoptotic process, in Testis (PMID 33162236)
- the compound results in increased positive regulation of apoptotic process, in Pancreas, Insulin-Secreting Cells, Cell Line, Tumor (PMID 33091774)
- the compound results in increased positive regulation of apoptotic process, in Ovary, Oocytes (PMID 31920986)
- the compound results in increased positive regulation of apoptotic process, in Brain, Hippocampus, Neurons, Cell Line (PMID 38488668)
- [diethyl phthalate co-treated with the compound co-treated with diisononyl phthalate co-treated with Dibutyl Phthalate co-treated with diisobutyl phthalate co-treated with butylbenzyl phthalate] results in increased positive regulation of apoptotic process, in Ovary (PMID 33511402)
- Lycopene inhibits the reaction [the compound results in increased positive regulation of apoptotic process], in Kidney (PMID 36583613)
- Melatonin inhibits the reaction [the compound results in increased positive regulation of apoptotic process], in Ovary (PMID 38008054)
- NRG1 protein inhibits the reaction [the compound results in increased positive regulation of apoptotic process], in Heart, Myocytes, Cardiac (PMID 35716406)
- RTKI cpd inhibits the reaction [NRG1 protein inhibits the reaction [the compound results in increased positive regulation of apoptotic process]], in Heart, Myocytes, Cardiac (PMID 35716406)
- TFEB protein inhibits the reaction [the compound results in increased positive regulation of apoptotic process], in Brain, Hippocampus, Neurons, Cell Line (PMID 38488668)
- the compound results in increased positive regulation of autophagosome assembly, in Spleen (PMID 33908429)
- Lycopene inhibits the reaction [the compound results in increased positive regulation of autophagosome assembly], in Spleen (PMID 33908429)
- the compound results in increased positive regulation of autophagy, in Kidney (PMID 36583613)
- the compound results in increased positive regulation of blood-brain barrier permeability, in Brain (PMID 37858774)
- the compound results in increased positive regulation of blood pressure, in Blood Vessels (PMID 37734331)
- the compound results in increased positive regulation of cell death, in Testis, Spermatozoa (PMID 27417426)
- the compound results in increased positive regulation of cell population proliferation, in Liver (PMID 24496636, 26519955)
- [the compound co-treated with Dietary Fats] results in increased positive regulation of cholesterol biosynthetic process, in Liver (PMID 34303773)
- the compound promotes the reaction [Streptozocin results in increased positive regulation of cholesterol biosynthetic process], in Blood, Serum (PMID 31606821)
- the compound results in increased positive regulation of cholesterol biosynthetic process, in Blood, Serum (PMID 38050670)
- the compound results in increased positive regulation of cholesterol biosynthetic process, in Blood, Plasma (PMID 31706747)
- Thiamine inhibits the reaction [the compound results in increased positive regulation of cholesterol biosynthetic process], in Blood, Plasma (PMID 31706747)
- [bisphenol A co-treated with the compound co-treated with Dibutyl Phthalate co-treated with butylbenzyl phthalate co-treated with diethyl phthalate co-treated with di-n-octyl phthalate co-treated with diisodecyl phthalate co-treated with diisononyl phthalate] results in increased positive regulation of connective tissue replacement involved in inflammatory response wound healing, in Liver (PMID 35739755)
- the compound results in increased positive regulation of connective tissue replacement involved in inflammatory response wound healing, in Kidney (PMID 37734331)
- Polyphenols inhibits the reaction [the compound results in increased positive regulation of connective tissue replacement involved in inflammatory response wound healing], in Kidney (PMID 37734331)
- the compound results in increased positive regulation of cortisol biosynthetic process, in Mammary Glands, Animal (PMID 35550907)
- the compound results in increased positive regulation of cytokine production involved in inflammatory response, in Lung (PMID 33424850)
- [the compound results in increased positive regulation of cytokine production involved in inflammatory response] which results in increased secretion of IL33 protein, in Lung (PMID 37545493)
- [diethyl phthalate co-treated with the compound co-treated with diisononyl phthalate co-treated with Dibutyl Phthalate co-treated with diisobutyl phthalate co-treated with butylbenzyl phthalate] results in increased positive regulation of cytokine production involved in inflammatory response, in Uterus (PMID 40323316)
- kaempferol inhibits the reaction [[the compound results in increased positive regulation of cytokine production involved in inflammatory response] which results in increased secretion of IL33 protein], in Lung (PMID 37545493)
- the compound results in increased positive regulation of dendritic cell apoptotic process, in Dendritic Cells (PMID 33424850)
- the compound inhibits the reaction [[CSF2 protein co-treated with IL4 protein] results in increased positive regulation of dendritic cell differentiation], in Leukocytes, Mononuclear (PMID 21538406)
- Fulvestrant inhibits the reaction [the compound inhibits the reaction [[CSF2 protein co-treated with IL4 protein] results in increased positive regulation of dendritic cell differentiation]], in Leukocytes, Mononuclear (PMID 21538406)
- the compound results in increased positive regulation of eating behavior (PMID 30660623)
- PPARA gene mutant form inhibits the reaction [the compound results in increased positive regulation of eating behavior] (PMID 30660623)
- [OVAL protein co-treated with the compound] results in increased positive regulation of eosinophil extravasation, in Nasal Mucosa (PMID 32884073)
- [diethyl phthalate co-treated with the compound co-treated with diisononyl phthalate co-treated with Dibutyl Phthalate co-treated with diisobutyl phthalate co-treated with butylbenzyl phthalate] results in increased positive regulation of epithelial cell proliferation, in Endometrium, Epithelial Cells (PMID 40323316)
- [bisphenol A co-treated with the compound co-treated with diethyl phthalate co-treated with diisononyl phthalate co-treated with di-n-octyl phthalate co-treated with Dibutyl Phthalate co-treated with butylbenzyl phthalate co-treated with diisodecyl phthalate] results in increased positive regulation of estradiol secretion, in Blood, Serum (PMID 37364641)
- the compound results in decreased positive regulation of estradiol secretion, in Plasma (PMID 27405655)
- [Tetrachlorodibenzodioxin co-treated with 2,4,5,2',4',5'-hexachlorobiphenyl co-treated with the compound co-treated with bisphenol A] results in increased positive regulation of feeding behavior (PMID 32784060)
- [[Tetrachlorodibenzodioxin co-treated with 2,4,5,2',4',5'-hexachlorobiphenyl co-treated with the compound co-treated with bisphenol A] results in increased positive regulation of feeding behavior] which results in decreased expression of LEP protein (PMID 32784060)
- Apigenin inhibits the reaction [the compound results in increased positive regulation of ferroptosis], in Liver, Hepatocytes, Cell Line (PMID 35500696)
- [the compound results in increased abundance of Iron] which results in increased positive regulation of ferroptosis, in Testis (PMID 34863575)
- the compound results in increased positive regulation of ferroptosis, in Liver, Hepatocytes, Cell Line (PMID 35500696)
- the compound results in increased positive regulation of ferroptosis, in Kidney (PMID 36696656)
- the compound results in increased positive regulation of ferroptosis, in Liver (PMID 36438553)
- the compound results in increased positive regulation of ferroptosis, in Testis (PMID 38050670)
- [bisphenol A co-treated with the compound co-treated with diethyl phthalate co-treated with diisononyl phthalate co-treated with di-n-octyl phthalate co-treated with Dibutyl Phthalate co-treated with butylbenzyl phthalate co-treated with diisodecyl phthalate] results in increased positive regulation of follicle-stimulating hormone secretion, in Blood, Serum (PMID 37364641)
- the compound results in increased positive regulation of glycolytic process, in Preoptic Area (PMID 37458746)
- the compound promotes the reaction [Streptozocin results in increased positive regulation of high-density lipoprotein particle clearance], in Blood, Serum (PMID 31606821)
- the compound results in increased positive regulation of hydrogen peroxide biosynthetic process, in Kidney (PMID 36610486)
- the compound results in increased positive regulation of inflammatory response, in Blood Vessels (PMID 37734331)
- the compound results in increased positive regulation of inflammatory response, in Liver (PMID 36438553)
- the compound results in increased positive regulation of inflammatory response, in Spleen (PMID 33908429)
- the compound results in increased positive regulation of inflammatory response, in Blood, Plasma (PMID 33497755)
- ferrostatin-1 inhibits the reaction [the compound results in increased positive regulation of inflammatory response], in Liver (PMID 36438553)
- Lycopene inhibits the reaction [the compound results in increased positive regulation of inflammatory response], in Spleen (PMID 33908429)
- Polyphenols inhibits the reaction [the compound results in increased positive regulation of inflammatory response], in Kidney (PMID 37734331)
- the compound results in increased positive regulation of insulin secretion, in Blood, Serum (PMID 34600010)
- [Dietary Fats co-treated with the compound] results in increased positive regulation of lipid biosynthetic process, in Blood, Serum (PMID 38199361)
- [the compound co-treated with Dietary Fats] results in increased positive regulation of lipid biosynthetic process, in Blood (PMID 34303773)
- the compound results in increased positive regulation of lipid biosynthetic process, in Liver (PMID 34600010)
- the compound promotes the reaction [Streptozocin results in increased positive regulation of lipid catabolic process], in Blood, Serum (PMID 31606821)
- the compound results in increased positive regulation of lipid catabolic process, in Liver (PMID 36438553)
- the compound results in increased positive regulation of lipid catabolic process, in Kidney (PMID 36696656)
- the compound results in increased positive regulation of lipid catabolic process, in Testis (PMID 38050670)
- the compound results in increased positive regulation of lipid catabolic process, in Nasal Mucosa (PMID 32884073)
- ferrostatin-1 inhibits the reaction [the compound results in increased positive regulation of lipid catabolic process], in Liver (PMID 36438553)
- OVAL protein promotes the reaction [the compound results in increased positive regulation of lipid catabolic process], in Nasal Mucosa (PMID 32884073)
- [2,4,5,2',5'-pentachlorobiphenyl co-treated with 2,3',4,4',5-pentachlorobiphenyl] promotes the reaction [the compound results in decreased positive regulation of male gonad development], in Testis (PMID 27417426)
- the compound promotes the reaction [[2,4,5,2',5'-pentachlorobiphenyl co-treated with 2,3',4,4',5-pentachlorobiphenyl] results in decreased positive regulation of male gonad development], in Testis (PMID 27417426)
- the compound results in decreased positive regulation of male gonad development, in Testis (PMID 27417426)
- [diethyl phthalate co-treated with Dibutyl Phthalate co-treated with diisobutyl phthalate co-treated with the compound co-treated with butylbenzyl phthalate co-treated with diisononyl phthalate] results in increased positive regulation of mast cell differentiation, in Adipose Tissue, Brown, Mast Cells (PMID 37021957)
- the compound results in increased positive regulation of mitophagy, in Kidney (PMID 36583613)
- Lycopene inhibits the reaction [the compound results in increased positive regulation of mitophagy], in Kidney (PMID 36583613)
- the compound promotes the reaction [Dietary Fats results in increased positive regulation of monocyte extravasation], in Adipose Tissue, White (PMID 34303773)
- the compound results in increased positive regulation of neuroinflammatory response, in Hypothalamus (PMID 23148021)
- the compound results in increased positive regulation of neutrophil extravasation, in Kidney (PMID 36610486)
- Lycopene inhibits the reaction [the compound results in increased positive regulation of neutrophil extravasation], in Kidney (PMID 36610486)
- the compound results in increased positive regulation of peroxisome proliferator activated receptor signaling pathway, in Liver (PMID 26519955)
- the compound results in decreased positive regulation of progesterone secretion, in Plasma (PMID 27405655)
- the compound results in increased positive regulation of progesterone secretion, in Blood, Serum (PMID 31771930)
- [diethyl phthalate co-treated with the compound co-treated with Dibutyl Phthalate co-treated with diisononyl phthalate co-treated with diisobutyl phthalate co-treated with butylbenzyl phthalate] inhibits the reaction [[CGA protein results in increased positive regulation of prostaglandin secretion] which results in increased secretion of Dinoprost], in Ovarian Follicle (PMID 33316053)
- [diethyl phthalate co-treated with the compound co-treated with Dibutyl Phthalate co-treated with diisononyl phthalate co-treated with diisobutyl phthalate co-treated with butylbenzyl phthalate] inhibits the reaction [[CGA protein results in increased positive regulation of prostaglandin secretion] which results in increased secretion of Dinoprostone], in Ovarian Follicle (PMID 33316053)
- the compound results in increased positive regulation of pyroptosis, in Kidney (PMID 36610486)
- Lycopene inhibits the reaction [the compound results in increased positive regulation of pyroptosis], in Kidney (PMID 36610486)
- Apigenin inhibits the reaction [the compound results in increased positive regulation of reactive oxygen species biosynthetic process], in Liver, Hepatocytes, Cell Line (PMID 35500696)
- the compound promotes the reaction [Dibutyl Phthalate results in increased positive regulation of reactive oxygen species biosynthetic process], in Pancreas, Insulin-Secreting Cells, Cell Line, Tumor (PMID 33091774)
- the compound results in increased positive regulation of reactive oxygen species biosynthetic process, in Liver, Hepatocytes, Cell Line (PMID 35500696)
- the compound results in increased positive regulation of reactive oxygen species biosynthetic process, in Kidney (PMID 36610486, 36696656)

Compound: Diethylhexyl Phthalate (MeSH D004051)
